ModelSEED biochemistry: compounds

(5R)-2-methyl-5-[(2R)-6-methylhept-5-en-2-yl]cyclohexa-1,3-diene (cpd35633): formula C15H24, charge 0, mass 204.355; SMILES CC(C)=CCC[C@@H](C)C1C=CC(C)=CC1; InChIKey KKOXKGNSUHTUBV-GICMACPYSA-N; synonyms 7-epizingiberene; MetaCyc CPD-15031; reaction: (2Z,6Z)-Farnesyl diphosphate => PPi + (5R)-2-methyl-5-[(2R)-6-methylhept-5-en-2-yl]cyclohexa-1,3-diene (rxn46618)
core oligosaccharide-lipid A (E. coli R1 core type) (cpd35634): formula C161H280N2O88P4, charge -10, mass 3775.838; SMILES CCCCCCCCCCCCCC(=O)O[C@H](CCCCCCCCCCC)CC(=O)O[C@@H]1[C@@H](NC(=O)C[C@@H](CCCCCCCCCCC)OC(=O)CCCCCCCCCCC)[C@H](OC[C@H]2O[C@H](OP(=O)([O-])[O-])[C@H](NC(=O)C[C@H](O)CCCCCCCCCCC)[C@@H](OC(=O)C[C@H](O)CCCCCCCCCCC)[C@@H]2O)O[C@H](CO[C@]2(C(=O)[O-])C[C@@H](O[C@]3(C(=O)[O-])C[C@@H](O)[C@@H](O)[C@@H]([C@H](O)CO)O3)[C@@H](O[C@H]3O[C@H]([C@@H](O)CO)[C@@H](OP(=O)([O-])[O-])[C@H](O[C@@H]4O[C@H]([C@H](O)CO[C@H]5O[C@H]([C@@H](O)CO)[C@@H](O)[C@H](O)[C@@H]5O)[C@@H](OP(=O)([O-])[O-])[C@H](O[C@H]5O[C@H](CO)[C@@H](O)[C@H](O[C@H]6O[C@H](CO)[C@@H](O)[C@H](O[C@@H]7O[C@H](CO)[C@@H](O)[C@H](O)[C@H]7O)[C@H]6O[C@H]6O[C@H](CO)[C@H](O)[C@H](O)[C@H]6O[C@H]6O[C@H](CO)[C@H](O)[C@H](O)[C@H]6O)[C@H]5O)[C@@H]4O)[C@@H]3O)[C@@H]([C@H](O)CO)O2)[C@H]1OP(=O)([O-])[O-]; InChIKey ARUJOQFJEFKCFA-UFRJLOKYSA-D; synonyms lipid A-core oligosaccharide (E. coli R1 core type); MetaCyc CPD-21352
lavendomycin (cpd35635): formula C29H52N10O8, charge 2, mass 668.792; SMILES C/C=C(\NC(=O)C1CCCN1C(=O)C1CCCCN1C(=O)[C@@H](NC(=O)[C@@H]([NH3+])C(C)CCNC(N)=[NH2+])C(C)[NH3+])C(=O)NC(CO)C(=O)[O-]; InChIKey ZLIFOKMGWXMKQW-XWGDTHKKSA-P; MetaCyc CPD-17167
3-Deoxy-D-lyxo-hept-2-ulopyranosarate (cpd35637): formula C7H8O8, charge -2, mass 220.135; SMILES O=C([O-])[C@H]1O[C@](O)(C(=O)[O-])C[C@@H](O)[C@H]1O; InChIKey ZJDMTWUYUXJUEE-MDASVERJSA-L; synonyms 3-deoxy-D-lyxo-hept-2-ulopyranosaric acid; 3-deoxy-D-lyxo-heptulosarate; 3-deoxy-D-lyxo-heptulosaric acid; D-Dha; MetaCyc CPD-20949
2,3-dimethoxy-5-methyl-1,4-benzoquinol (cpd35638): formula C9H12O4, charge 0, mass 184.191; SMILES COc1c(O)cc(C)c(O)c1OC; InChIKey DSBZYDDWLLIJJS-UHFFFAOYSA-N; synonyms 2,3-dimethoxy-5-methyl-1,4-dihydroxybenzene; 2,3-dimethoxy-5-methylbenzene-1,4-diol; 2,3-dimethoxy-5-methylhydroquinone; coenzyme Q0 reduced form; ubiquinol-0; MetaCyc CPD-15062; ChEBI 60899; reaction: H2O + Caffeine + Ubiquinone-0 => 1,3,7-Trimethyluric acid + 2,3-dimethoxy-5-methyl-1,4-benzoquinol (rxn49807)
5'-O-(sulfidophosphinato)adenosine (cpd35639): formula C10H12N5O6PS, charge -2, mass 362.276; SMILES Nc1ncnc2c1ncn2[C@@H]1O[C@H](COP([O-])([O-])=S)[C@@H](O)[C@H]1O; InChIKey UBCPYVAQZGCDJO-KQYNXXCUSA-L; synonyms adenosine 5'-phosphorothioate; MetaCyc CPD-15038
Sandoz 6706 (cpd35642): formula C13H11ClF3N3O, charge 0, mass 317.698; SMILES CN(C)c1cnn(-c2cccc(C(F)(F)F)c2)c(=O)c1Cl; InChIKey CYQMVKQKBFFDOO-UHFFFAOYSA-N; synonyms metflurazon; MetaCyc CPD-21287
a mature peptidoglycan(n) (meso-DAP containing) (cpd35645): formula C74H113N14O40R, charge -4; SMILES *O[C@H]1[C@H](O)[C@@H](NC(C)=O)[C@H](O[C@H]2[C@H](O[C@H](C)C(=O)N[C@@H](C)C(=O)N[C@H](CCC(=O)N[C@@H](CCC[C@@H]([NH3+])C(=O)[O-])C(=O)N[C@H](C)C(=O)[O-])C(=O)[O-])[C@@H](NC(C)=O)[C@H](O[C@H]3[C@H](O)[C@@H](NC(C)=O)[C@H](O[C@@H]4C5COC(O5)[C@H](NC(C)=O)[C@H]4O[C@H](C)C(=O)N[C@@H](C)C(=O)N[C@H](CCC(=O)N[C@@H](CCC[C@@H]([NH3+])C(=O)[O-])C(=O)N[C@H](C)C(=O)[O-])C(=O)[O-])O[C@@H]3CO)O[C@@H]2CO)O[C@@H]1CO; synonyms a mature peptidoglycan (meso-DAP containing); MetaCyc CPD-17989
(31R)-8-ethyl-12-methylbacteriochlorophyll e (cpd35646): formula C49H58MgN4O5, charge 0, mass 806.318; SMILES CCC1=C(C=O)C2=Cc3c([C@@H](C)O)c(C)c4[n]3[Mg]35<-[N]2=C1C=c1c(C)c2c([n]13)=C(CC2=O)C1=[N]->5C(=C4C)[C@@H](C)[C@@H]1CCC(=O)OC/C=C(\C)CC/C=C(\C)CCC=C(C)C; MetaCyc CPD-18871; reaction: H+ + Farnesyldiphosphate + (31R)-8-ethyl-12-methylbacteriochlorophyllide e <=> PPi + (31R)-8-ethyl-12-methylbacteriochlorophyll e (rxn44171)
2-decanone (cpd35647): formula C10H20O, charge 0, mass 156.267; SMILES CCCCCCCCC(C)=O; InChIKey ZAJNGDIORYACQU-UHFFFAOYSA-N; synonyms decan-2-one; MetaCyc CPD-18990; reaction: NADPH + O2 + H+ + 2-decanone => H2O + NADP + octyl acetate (rxn59317)
N-hydroxy-L-argininamide (cpd35649): formula C6H17N5O2, charge 2, mass 191.233; SMILES NC(=[NH2+])NCCC[C@H]([NH3+])C(=O)NO; InChIKey IXHTVNGQTIZAFS-BYPYZUCNSA-P; synonyms arginine hydroxamate; MetaCyc CPD-16811
chlorophyll b' (cpd35650): formula C55H70MgN4O6, charge 0, mass 907.486; SMILES C=CC1:C(C):C2:C:C3:[N]4->[Mg]56[N]:2:C:1:C:C1:C(C=O):C(CC):C(:C:C2:C(C):C7:C(:C(:C:4[C@@H](CCC(=O)OC/C=C(\C)CCC[C@H](C)CCC[C@H](C)CCCC(C)C)[C@@H]3C)[C@H](C(=O)OC)C7=O):[N]:25):[N]:1~6; MetaCyc CPD-18895
L-leucyl-L-alanine (cpd35652): formula C9H18N2O3, charge 0, mass 202.253; SMILES CC(C)C[C@H]([NH3+])C(=O)N[C@@H](C)C(=O)[O-]; InChIKey HSQGMTRYSIHDAC-BQBZGAKWSA-N; synonyms Leu-Ala; MetaCyc CPD-20380
mattacin (cpd35653): formula C51H101N16O14, charge 5, mass 1162.458; SMILES CCC(C)CCCCC(=O)N[C@@H](CC[NH3+])C(=O)N[C@H](C(=O)N[C@@H](CC[NH3+])C(=O)N[C@H]1CCNC(=O)[C@H](C(C)O)NC(=O)[C@H](CC[NH3+])NC(=O)[C@H](CC[NH3+])NC(=O)[C@H](C(C)O)NC(=O)[C@@H](CC(C)C)NC(=O)[C@H](CC[NH3+])NC1=O)C(C)O; InChIKey XRBFWBMDMQIAQF-IRLGFUFXSA-S; synonyms polymyxin M; MetaCyc CPD-16461
iso-arabidopate (cpd35655): formula C9H4O6, charge -2, mass 208.127; SMILES O=C([O-])/C=C/c1ccc(C(=O)[O-])oc1=O; InChIKey VVFYEUKYTLSHRZ-DUXPYHPUSA-L; synonyms iso-arabidopic acid; MetaCyc CPD-18135; reaction: H2O + NAD-P-OR-NOP + iso-arabidopaldehyde <=> 2 H+ + NADH-P-OR-NOP + iso-arabidopate (rxn42442)
keto-trans-mycolate (M. tuberculosis) (cpd35657): formula C84H163O4, charge -1, mass 1237.209; SMILES CCCCCCCCCCCCCCCCCCCCCC[C@@H](C(=O)[O-])[C@H](O)CCCCCCCCCCCCCCCCCC1CC1C(C)CCCCCCCCCCCCCCCCC(=O)[C@@H](C)CCCCCCCCCCCCCCCCCC; InChIKey UHBGKNGLRRTZCM-PVBFHGLCSA-M; synonyms keto-trans-mycolic acid (M. tuberculosis); MetaCyc CPD-19452
carmabin A (cpd35658): formula C40H57N5O6, charge 0, mass 703.92; SMILES C#CCCCCC(C)CC(C)C(=O)N(C)[C@@H](Cc1ccccc1)C(=O)N[C@@H](C)C(=O)N(C)[C@@H](C)C(=O)N(C)[C@@H](Cc1ccc(OC)cc1)C(N)=O; InChIKey BRWIYXLUWTZWGU-PBQPNXEGSA-N; MetaCyc CPD-17692
3,5-dihydroxybenzoyl-CoA (cpd35660): formula C28H36N7O19P3S, charge -4; SMILES CC(C)(COP(=O)([O-])OP(=O)([O-])OC[C@H]1O[C@@H](n2cnc3c(N)ncnc32)[C@H](O)[C@@H]1OP(=O)([O-])[O-])[C@@H](O)C(=O)NCCC(=O)NCCSC(=O)c1cc(O)cc(O)c1; InChIKey NGNUZNJQNJOURZ-TYHXJLICSA-J; MetaCyc CPD0-2560
(2Z)-3-methylhex-2-enoate (cpd35665): formula C7H11O2, charge -1, mass 127.163; SMILES CCC/C(C)=C\C(=O)[O-]; InChIKey NTWSIWWJPQHFTO-WAYWQWQTSA-M; synonyms cis-3-methyl-2-hexenoic acid; MetaCyc CPD-21076
8-methylmenaquinone-7 (cpd35668): formula C47H66O2, charge 0, mass 663.037; SMILES CC(C)=CCC/C(C)=C/CC/C(C)=C/CC/C(C)=C/CC/C(C)=C/CC/C(C)=C/CC/C(C)=C/CC1=C(C)C(=O)c2c(C)cccc2C1=O; InChIKey PSTBTGWGIRVMGP-LJWNYQGCSA-N; synonyms 2,8-dimethyl-3-heptaprenyl-1,4-naphthoquinone; 8-MMK7; MMK-7; TPQ-7; thermoplasmaquinone-7; MetaCyc CPD-15875
marinolic acid C (cpd35669): formula C25H41O8, charge -1, mass 553.755; SMILES C/C(=C\C(=O)OCCCCCCCC(=O)[O-])C[C@@H]1OC[C@H](C/C=C/[C@@H](C)[C@H](C)O)[C@@H](O)[C@H]1O; InChIKey RJHPSMAZNAJFHT-YUDKCSBMSA-M; synonyms (2E)-4-{(2S,3R,4R,5S)-3,4-dihydroxy-5-[(2E,4R,5S)-5-hydroxy-4-methylhex-2-en-1-yl]oxan-2-yl}-3-methylbut-2-enoate; marinolate C; MetaCyc CPD-18978; ChEBI 142975; reaction: ATP + CoA + marinolic acid C <=> PPi + AMP + marinoloyl-CoA C (rxn48268)
2-octanol (cpd35670): formula C8H18O, charge 0, mass 130.23; SMILES CCCCCCC(C)O; InChIKey SJWFXCIHNDVPSH-UHFFFAOYSA-N; synonyms 2-octyl alcohol; octan-2-ol; MetaCyc CPD-18995
phomamide (cpd35671): formula C17H22N2O4, charge 0, mass 318.372; SMILES CC(C)=CCOc1ccc(C[C@@H]2NC(=O)[C@H](CO)NC2=O)cc1; InChIKey KRLKPTMEUFJHKD-GJZGRUSLSA-N; MetaCyc CPD-16654; reaction: L-Serine + 4-O-dimethylallyl-L-tyrosine <=> 2 H2O + phomamide (rxn40678)
beta-D-GlcA-(1->3)-alpha-D-GalNAc-diphospho-ditrans,octacis-undecaprenol (cpd35672): formula C69H110NO18P2, charge -3, mass 1303.571; SMILES CC(=O)N[C@H]1[C@@H](OP(=O)([O-])OP(=O)([O-])OC/C=C(/C)CC/C=C(/C)CC/C=C(/C)CC/C=C(/C)CC/C=C(/C)CC/C=C(/C)CC/C=C(/C)CC/C=C(/C)CC/C=C(\C)CC/C=C(\C)CCC=C(C)C)O[C@H](CO)[C@H](O)[C@@H]1O[C@@H]1O[C@H](C(=O)[O-])[C@H](O)[C@H](O)[C@H]1O; InChIKey MKLVVSZJQRZFTO-VRSTTXJJSA-K; synonyms beta-D-glucuronosyl-(1->3)-N-acetyl-alpha-D-galactosaminyl-diphospho-ditrans,octacis-undecaprenol; MetaCyc CPD-19346
(8Z,11Z,14Z,17Z)-3-oxo-eicosatetraenoate (cpd35673): formula C20H29O3, charge -1, mass 317.447; SMILES CC/C=C\C/C=C\C/C=C\C/C=C\CCCCC(=O)CC(=O)[O-]; InChIKey VGJHCQSFWAYOEP-LTKCOYKYSA-M; synonyms (8Z,11Z,14Z,17Z)-3-oxo-eicosatetraenoic acid; (8Z,11Z,14Z,17Z)-3-oxo-icosa-8,11,14,17-tetraenoate; 3-oxo-eicosatetraenoate; 3-oxo-icosatetraenoate; MetaCyc CPD-17266
cis-12-hydroxyjasmonate 12-O-beta-D-glucoside (cpd35674): formula C18H27O9, charge -1, mass 387.406; SMILES O=C([O-])C[C@H]1CCC(=O)[C@H]1C/C=C\CCO[C@@H]1O[C@H](CO)[C@@H](O)[C@H](O)[C@H]1O; InChIKey JFDNMLUPLXZXGV-OAIXPKHMSA-M; synonyms cis-tuberonic acid glucoside; MetaCyc CPD-19813; reaction: UDP-glucose + Z-12-hydroxyjasmonate <=> UDP + H+ + cis-12-hydroxyjasmonate 12-O-beta-D-glucoside (rxn46878)
petrobactin sulfonate (cpd35675): formula C34H50N6O14S, charge 0, mass 798.861; SMILES O=C(CC(O)(CC(=O)NCCCC[NH2+]CCCNC(=O)c1ccc(O)c(O)c1S(=O)(=O)[O-])C(=O)[O-])NCCCC[NH2+]CCCNC(=O)c1ccc(O)c(O)c1; InChIKey QBIVVKGXMPVSSY-UHFFFAOYSA-N; MetaCyc CPD-21045
Gly-Phe (cpd35679): formula C11H14N2O3, charge 0, mass 222.243; SMILES [NH3+]CC(=O)N[C@@H](Cc1ccccc1)C(=O)[O-]; InChIKey JBCLFWXMTIKCCB-VIFPVBQESA-N; synonyms glycyl-L-phenylalanine; MetaCyc CPD-20345
ergothioneine (thione form) (cpd35680): formula C9H15N3O2S, charge 0, mass 229.296; SMILES C[N+](C)(C)[C@@H](Cc1c[nH]c([S-])[nH+]1)C(=O)[O-]; InChIKey SSISHJJTAXXQAX-ZETCQYMHSA-N; MetaCyc Ergothioneine-Thione; reaction: ergothioneine (thione form) <=> Ergothioneine (rxn43557)
10-hydroxy-5'-methoxy-6'-chloroarmillane (cpd35682): formula C24H33ClO8, charge 0, mass 484.973; SMILES COc1cc(O)c(C(=O)O[C@@H]2C[C@]3(C)[C@@H]4[C@@H](CC(C)(C)[C@@H]4O)[C@H](O)[C@@H](CO)[C@]23O)c(C)c1Cl; InChIKey LQTJAFFCCNXSBS-BMJVCCQBSA-N; MetaCyc CPD-20183
5-FC (cpd35683): formula C4H4FN3O, charge 0, mass 129.093; SMILES Nc1[nH]c(=O)ncc1F; InChIKey XRECTZIEBJDKEO-UHFFFAOYSA-N; synonyms 5-fluorocystosine; 5-fluorocytosine; ancobon; flucytosine; MetaCyc CPD-15121; reaction: H2O + H+ + 5-FC <=> NH3 + 5-FU (rxn43783)
anditomin (cpd35684): formula C25H30O5, charge 0, mass 410.509; SMILES C=C1[C@H]2C(=O)[C@]3(C)C[C@@H]4C(=O)OC[C@]14[C@@]1(CC[C@H]4C(C)(C)OC(=O)C=C[C@]4(C)[C@H]21)C3; InChIKey HWLYZRWDCDSFFO-OCFUMIMASA-N; MetaCyc CPD-17343; reaction: O2 + 2-Oxoglutarate + andilesin C => H2O + CO2 + Succinate + anditomin (rxn48447)
C70 dolichol diphosphate (cpd35685): formula C70H115O7P2, charge -3, mass 1130.622; SMILES CC(C)=CCC/C(C)=C/CC/C(C)=C/CC/C(C)=C\CC/C(C)=C\CC/C(C)=C\CC/C(C)=C\CC/C(C)=C\CC/C(C)=C\CC/C(C)=C\CC/C(C)=C\CC/C(C)=C\CC/C(C)=C\CCC(C)CCOP(=O)([O-])OP(=O)([O-])[O-]; InChIKey ZDTVCNQMEVXVDI-YEPMOUTASA-K; synonyms dolichol-14 diphosphate; MetaCyc CPD-17853
Ins-1-P-6-Man-1-2-Ins-1-P-Cer(d18:0/2-OH-26:0) (cpd35688): formula C62H119NO25P2, charge -2, mass 1340.561; SMILES CCCCCCCCCCCCCCCCCCCCCCCC[C@H](O)C(=O)N[C@@H](COP(=O)([O-])O[C@@H]1[C@H](O)[C@H](O)[C@@H](O)[C@H](O)[C@H]1OC1O[C@H](COP(=O)([O-])O[C@@H]2[C@H](O)[C@H](O)[C@@H](O)[C@H](O)[C@H]2O)[C@@H](O)[C@H](O)[C@@H]1O)[C@H](O)CCCCCCCCCCCCCCC; InChIKey KQAGNTYMDLIIEG-RZVRETCDSA-L; synonyms M(IP)2C-2'; M(IP)2C-B'; inositol phosphomannosylinositol phosphoceramide B' (C26); mannose-(inositol-P)2-ceramide-B'; MetaCyc CPD-16367
ovothiol (cpd35692): formula C7H11N3O2S, charge 0, mass 201.243; SMILES Cn1c[nH+]c([S-])c1C[C@H]([NH3+])C(=O)[O-]; InChIKey XWKKYVJREGXHFO-BYPYZUCNSA-N; MetaCyc CPD-17028; reaction: S-Adenosyl-L-methionine + mercaptohistidine <=> S-Adenosyl-homocysteine + ovothiol (rxn46271)
illudin D (cpd35695): formula C15H22O2, charge 0, mass 234.338; SMILES C[C@@H]1C(=O)C2=C(CC(C)(C)C2)[C@](C)(O)C12CC2; InChIKey DNFFXGIQBVWGGT-OTYXRUKQSA-N; MetaCyc CPD-20150